Reaction: D-glucuronate (MNXM1105765) + N(2),6-disulfo-D-glucosamine (MNXM2069) = 3-D-glucuronosyl-N(2),6-disulfo-beta-D-glucosamine (MNXM3837) + H2O (WATER)
Mass and charge balanced.
Compounds:
- D-glucuronate (MNXM1105765; chebi:58720), C6H9O7, charge -1, SMILES O=C([O-])[C@H]1OC(O)[C@H](O)[C@@H](O)[C@@H]1O
- N(2),6-disulfo-D-glucosamine (MNXM2069; chebi:58102), C6H11NO11S2, charge -2, SMILES O=C[C@H](NS(=O)(=O)[O-])[C@@H](O)[C@H](O)[C@H](O)COS(=O)(=O)[O-]
- 3-D-glucuronosyl-N(2),6-disulfo-beta-D-glucosamine (MNXM3837; chebi:58150), C12H18NO17S2, charge -3, SMILES O=C([O-])[C@H]1OC(O[C@H]2[C@H](O)[C@@H](COS(=O)(=O)[O-])O[C@@H](O)[C@@H]2NS(=O)(=O)[O-])[C@H](O)[C@@H](O)[C@@H]1O
- H2O (WATER; mnx:WATER), H2O, charge 0, SMILES [H]O[H]

The same reaction in each source database:
- Rhea: 3-D-glucuronosyl-N(2),6-disulfo-beta-D-glucosamine + H2O = N(2),6-disulfo-D-glucosamine + D-glucuronate

Names: glucuronosyl-disulfoglucosamine glucuronidase
EC numbers: 3.2.1.56 (glucuronosyl-disulfoglucosamine glucuronidase)
Source identifiers: Rhea 15073
MetaNetX MNXR165704
